staphyloferrin A biosynthesis (MetaCyc pathway; reactions matched in BKMS-react)

- amino-acid racemase (EC 5.1.1.10) [Escherichia coli K-12 ygeA; Bacillus subtilis subsp. subtilis str. 168 racX]; ornithine racemase (EC 5.1.1.12); lysine racemase (EC 5.1.1.5); arginine racemase (EC 5.1.1.9): L-ornithine = D-ornithine
   note: natural substrates
   ids: KEGG R00672; MetaCyc ORNITHINE-RACEMASE-RXN; BRENDA BR165
- staphyloferrin A synthase (EC 6.3.2.57): ATP + N5-[(S)-citryl]-D-ornithine + citrate = AMP + diphosphate + staphyloferrin A
   note: natural substrates
   ids: MetaCyc RXN-19521; BRENDA BR52760
- D-ornithine-citrate ligase (EC 6.3.2.58): ATP + D-ornithine + citrate = AMP + diphosphate + N5-[(S)-citryl]-D-ornithine
   note: natural substrates
   ids: MetaCyc RXN-19522; BRENDA BR52854
Gene names in square brackets are Swiss-Prot proteins with that EC number.